A logical model


Species
- TCR_Module: levels 0-1. Calcineurin = CALM HGNC:1461 15843557  This node represents the calcium/calmodulin-dependent protein kinase II. This enzyme connects the calcium waves with other signaling events important for T cells activation and proliferation [2].
- IKK: levels 0-1
- IkB: levels 0-1
- NFkB: levels 0-1
- JAKSTAT3_Pressure: levels 0-1
- IL6: levels 0-1
- IL6R_gp130: levels 0-1
- JAK_STAT3: levels 0-1
- STAT3: levels 0-1
- SOCS3: levels 0-1
- TGFb: levels 0-1
- TGFBR: levels 0-1
- SMAD2_3: levels 0-1
- IFNg: levels 0-1
- IFNGR: levels 0-1
- STAT1: levels 0-1
- IRF1: levels 0-1
- IFN_Response: levels 0-1
- VCAM1: levels 0-1
- Inflammation: levels 0-1
- TNFa: levels 0-1
- TNFR: levels 0-1
- Restriction_Point_Module: levels 0-1
- JAK_STAT1: levels 0-1
- PD1_mRNA: levels 0-1
- CIITA: levels 0-1
- HLA_DRB1: levels 0-1

Logical rules
- IKK: otherwise 0
   inputs: TNFR (activates), TCR_Module (activates)
- IkB: otherwise 0
   inputs: IKK (inhibits)
- NFkB: otherwise 0
   inputs: IkB (inhibits)
- IL6: otherwise 0
   inputs: JAKSTAT3_Pressure (activates)
- IL6R_gp130: otherwise 0
   inputs: IL6 (activates)
- JAK_STAT3: otherwise 0
   inputs: SOCS3 (inhibits), IL6R_gp130 (activates)
- STAT3: otherwise 0
   inputs: JAK_STAT3 (activates)
- SOCS3: otherwise 0
   inputs: STAT3 (activates)
- TGFBR: otherwise 0
   inputs: TGFb (activates)
- SMAD2_3: otherwise 0
   inputs: TGFBR (activates)
- IFNGR: otherwise 0
   inputs: IFNg (activates)
- STAT1: otherwise 0
   inputs: JAK_STAT1 (activates)
- IRF1: otherwise 0
   inputs: STAT1 (activates)
- IFN_Response: otherwise 0
   inputs: IRF1 (activates)
- VCAM1: otherwise 0
   inputs: NFkB (activates)
- Inflammation: otherwise 0
   inputs: NFkB (activates)
- TNFR: otherwise 0
   inputs: TNFa (activates)
- Restriction_Point_Module: otherwise 0
   inputs: SMAD2_3 (activates)
- JAK_STAT1: otherwise 0
   inputs: IFNGR (activates)
- PD1_mRNA: otherwise 0
   inputs: STAT3 (activates)
- CIITA: otherwise 0
   inputs: IRF1 (activates), STAT1 (activates)
- HLA_DRB1: otherwise 0
   inputs: CIITA (activates)

This is TEST (GINsim logical model, repository heshambarakat24/prolif-tex-atlas).



The model is organized into nine functional modules representing
TCR signaling, MAPK activation, calcium/NFAT-driven exhaustion,
NFkB-mediated survival, apoptosis, cell cycle control, stress responses,
metabolic regulation, and mitochondrial dynamics.